Organism: Dictyostelium discoideum
Source: Gene Ontology annotations (dictyBase)

Targets (1):
- erkB (Q54QB1), ERK subfamily protein kinase: target of cAMP-dependent protein kinase regulator activity, genetic interaction, PMID 25143405

Protein: adcB
Regulator gene: DDB_G0274395, C2 calcium-dependent membrane targeting domain-containing protein
